Olfr1318 (MGI:MGI:3031152)
GO-CAM causal activity model. Organism: Mus musculus.

Annotated activities:
- Or4f62 acts causally upstream of or within G protein-coupled receptor signaling pathway [sequence alignment: PMID 14611657]
- Or4f62 acts causally upstream of or within sensory perception of smell [sequence alignment: PMID 14611657]
- Or4f62 has olfactory receptor activity [sequence alignment: PMID 14611657]
Other statements:
- Or4f62 (located in membrane) [sequence alignment: PMID 14611657]